Organism: Homo sapiens

Complexes listed under this subunit:
Laminin-523 complex: [this subunit], LAMB2, LAMC3 [ComplexPortal; PMID 17453709, 14755292]
Laminin-522 complex: [this subunit], LAMB2, LAMC2 [ComplexPortal; PMID 17453709, 14755292]

Subunit: LAMA5